AraC family transcriptional regulator, pdu and cob operon regulator
KEGG ortholog K27259
Symbol: pocR

[Functional classification]
- KEGG Orthology (KO) > Brite Hierarchies > Protein families: genetic information processing > Transcription factors
- Transcription factors > Prokaryotic type > Helix-turn-helix > AraC family

[Cross-references]
- COG: COG2207 COG4936

[References]
- Chen P et al. The control region of the pdu/cob regulon in Salmonella typhimurium. J Bacteriol 176:5474-82 (1994) PMID:8071226
- Bobik TA et al. The propanediol utilization (pdu) operon of Salmonella enterica serovar Typhimurium LT2 includes genes necessary for formation of polyhedral organelles involved in coenzyme B(12)-dependent 1, 2-propanediol degradation. J Bacteriol 181:5967-75 (1999) doi:10.1128/JB.181.19.5967-5975.1999
